Pathway figure: Activity of YAP/TAZ is influenced by various metabolic cues
Paper: YAP and TAZ Mediators at the Crossroad between Metabolic and Cellular Reprogramming. Giorgia Di Benedetto, et al. Metabolites. 2021 Mar;11(3):154. PMC7999074, F2
Possible Homo sapiens genes, matched automatically to the figure's text: RHO, PDK1, MTOR, OGT, CTNNB1, GOT1, PSAT1, HK2, HK1, PFKFB4, PFKP, SLC1A5, PGK1, HMGCR, SLC38A1, LDHA, FAS, SLC7A5, SLC1A3

Caption: The activity of YAP/TAZ is influenced by various metabolic cues. Some of them can activate YAP and TAZ, such as high levels of glucose, the monosaturated fatty acid biosynthetic pathway and the mevalonate pathway, IIGF signaling and mTOR. Some others, like low glucose condition and glucagon stimulation, act by inactivating YAP/TAZ. YAP and TAZ, in turn, influence cell metabolism in various ways (see the text for more details).
